# Abl1

Organism: Mus musculus
Source: iPTMnet
Note: the organism is that of the substrates

Substrates (phosphorylation sites) (6):
- Pstpip1 (proline-serine-threonine phosphatase-interacting protein 1): Y344 (SIGNOR); PMID 11163214
- Abl1 (Abl proto-oncogene 1, non-receptor tyrosine kinase): Y226 (UniProt); Y393 (UniProt); PMID 12748290, 10988075
- Mdm2 (MDM2 proto-oncogene): Y393 (RLIMS-P); PMID 27956626
- Cd19 (CD19 antigen): Y501 (SIGNOR); PMID 11120811
- Wasl (WASP like actin nucleation promoting factor): Y172 (SIGNOR); PMID 16199863
- Rad51 (RAD51 recombinase): Y315 (SIGNOR); PMID 11684015
